3-amino-5-hydroxybenzoate biosynthesis

Source: MetaCyc pathway diagram

Processes:
1. kanosamine + ATP => D-kanosamine 6-phosphate + H+ + ADP
   catalysed by: RifN (needs or is activated by Ni2+, Co2+, Mn2+, Mg2+) (inhibited by Cu2+, Fe2+, Zn2+)
2. D-kanosamine 6-phosphate => 3-amino-3-deoxy-D-fructose 6-phosphate
3. aldehydo-D-ribose 5-phosphate + 3-amino-3-deoxy-D-fructose 6-phosphate => D-sedoheptulose 7-phosphate + 1-deoxy-1-imino-D-erythrose 4-phosphate
4. H2O + phosphoenolpyruvate + 1-deoxy-1-imino-D-erythrose 4-phosphate => 3,4-dideoxy-4-amino-D-arabino-heptulosonate 7-phosphate + phosphate
   catalysed by: RifH
5. 3,4-dideoxy-4-amino-D-arabino-heptulosonate 7-phosphate => 5-deoxy-5-amino-3-dehydroquinate + phosphate
6. 5-deoxy-5-amino-3-dehydroquinate => H2O + 5-amino-5-deoxy-3-dehydroshikimate
7. 5-amino-5-deoxy-3-dehydroshikimate => H+ + 3-amino-5-hydroxybenzoate + H2O
   catalysed by: RifK

Identifier: PWY-5979
